CLRN3 (Homo sapiens): relations recorded in Comparative Toxicogenomics Database

CLRN3 is affected by 17beta-estradiol [PMID 20106945]; Arsenic [PMID 25304211]; O-methyleugenol [PMID 32234424]; Resveratrol [PMID 23557933]; Rosiglitazone [PMID 25572481]; aflatoxin B1 [PMID 20106945, 27153756]; belinostat [PMID 27188386]; benzo[a]pyrene [PMID 27901495, 32234424]; cyclosporin A [PMID 20106945]; entinostat [PMID 27188386]; fulvestrant [PMID 31601247]; paracetamol [PMID 29067470]; perfluorononanoic acid [PMID 32588087]; phenobarbital [PMID 19159669]; propanal [PMID 26079696]; sodium arsenite [PMID 29301061, 37682722].